Sulfaquinoxaline (USP/INN)
KEGG drug D05952

Properties
* Formula: C14H12N4O2S
* Exact mass: 300.0681
* Mol weight: 300.34

Efficacy
* Coccidiostat (veterinary), Folic acid biosynthesis inhibitor

Targets
* dihydropteroate synthase

Pathways of the targets
* Folate biosynthesis (ko00790)

Classification
* Antimicrobials > Antibacterials > Folic acid biosynthesis inhibitor > Other sulfonamide

Cross-references
* CAS: 59-40-5
* PubChem: 47207610
* LigandBox: D05952
* NIKKAJI: J4.601I
